D-Lombricine (cpd01190) in ModelSEED biochemistry

formula C6H15N4O6P, charge 0, mass 270.0; SMILES NC(=[NH2+])NCCOP(=O)([O-])OC[C@@H]([NH3+])C(=O)[O-]; InChIKey GSDBGCKBBJVPNC-SCSAIBSYSA-N

Synonyms: lombricine

KEGG C01726; MetaCyc LOMBRICINE

Formed in:
- L-Arginine + D-Serine => Ornithine + D-Lombricine (rxn02047)
- D-Serine + D-Arginine => D-Ornithine + D-Lombricine (rxn15372)
- D-Serine + Amino acid(Arg-) => D-Lombricine + Ornithine (rxn39369)
- ADP + H+ => ATP + D-Lombricine (rxn43927, EC 2.7.3.5)
Consumed in:
- ATP + D-Lombricine <=> ADP + H+ + N-Phospho-D-lombricine (rxn02620, EC 2.7.3.5)
- ATP + D-Lombricine <=> ADP + H+ + N-Phospholombricine (rxn20049, EC 2.7.3.5)